Arsenic (part 24 of 41)
Homo sapiens, Comparative Toxicogenomics Database, MeSH D001151

- [sodium arsenate results in increased abundance of Arsenic] which results in increased expression of NSMCE2 mRNA (PMID 32525701)
- [[sodium arsenite results in increased abundance of Arsenic] co-treated with [manganese chloride results in increased abundance of Manganese]] results in increased expression of NSUN2 mRNA (PMID 39836092)
- [sodium arsenite results in increased abundance of Arsenic] which results in increased expression of NSUN2 mRNA (PMID 39836092)
- [sodium arsenite results in increased abundance of Arsenic] which results in decreased expression of NT5DC2 mRNA (PMID 39836092)
- [[sodium arsenite results in increased abundance of Arsenic] co-treated with [manganese chloride results in increased abundance of Manganese]] results in decreased expression of NT5DC3 mRNA (PMID 39836092)
- [sodium arsenite results in increased abundance of Arsenic] which results in decreased expression of NT5DC3 mRNA (PMID 39836092)
- [sodium arsenate results in increased abundance of Arsenic] which results in increased expression of NT5E mRNA (PMID 32525701)
- [sodium arsenate results in increased abundance of Arsenic] which results in increased expression of NTM mRNA (PMID 32525701)
- [[sodium arsenite results in increased abundance of Arsenic] co-treated with [manganese chloride results in increased abundance of Manganese]] results in decreased expression of NUCB1 mRNA (PMID 39836092)
- [sodium arsenite results in increased abundance of Arsenic] which results in decreased expression of NUCB1 mRNA (PMID 39836092)
- [[sodium arsenite results in increased abundance of Arsenic] co-treated with [manganese chloride results in increased abundance of Manganese]] results in increased expression of NUDCD1 mRNA (PMID 39836092)
- [sodium arsenite results in increased abundance of Arsenic] which results in increased expression of NUDCD1 mRNA (PMID 39836092)
- [[sodium arsenite results in increased abundance of Arsenic] co-treated with [manganese chloride results in increased abundance of Manganese]] results in decreased expression of NUDCD3 mRNA (PMID 39836092)
- [sodium arsenite results in increased abundance of Arsenic] which results in decreased expression of NUDCD3 mRNA (PMID 39836092)
- [sodium arsenate results in increased abundance of Arsenic] which results in decreased expression of NUDT1 mRNA (PMID 32525701)
- [[sodium arsenite results in increased abundance of Arsenic] co-treated with [manganese chloride results in increased abundance of Manganese]] results in increased expression of NUDT15 mRNA (PMID 39836092)
- [sodium arsenate results in increased abundance of Arsenic] which results in decreased expression of NUDT18 mRNA (PMID 32525701)
- [sodium arsenate results in increased abundance of Arsenic] which results in decreased expression of NUDT7 mRNA (PMID 32525701)
- [sodium arsenite results in increased abundance of Arsenic] which results in increased expression of NUFIP1 mRNA (PMID 39836092)
- [sodium arsenite results in increased abundance of Arsenic] which results in increased expression of NUFIP2 mRNA (PMID 39836092)
- [[sodium arsenite results in increased abundance of Arsenic] co-treated with [manganese chloride results in increased abundance of Manganese]] results in decreased expression of NUMA1 mRNA (PMID 39836092)
- [sodium arsenite results in increased abundance of Arsenic] which results in decreased expression of NUMA1 mRNA (PMID 39836092)
- [[sodium arsenite results in increased abundance of Arsenic] co-treated with [manganese chloride results in increased abundance of Manganese]] results in increased expression of NUMBL mRNA (PMID 39836092)
- [sodium arsenite results in increased abundance of Arsenic] which results in increased expression of NUMBL mRNA (PMID 39836092)
- [sodium arsenite results in increased abundance of Arsenic] which results in increased expression of NUP107 mRNA (PMID 39836092)
- [[sodium arsenite results in increased abundance of Arsenic] co-treated with [manganese chloride results in increased abundance of Manganese]] results in increased expression of NUP153 mRNA (PMID 39836092)
- [sodium arsenite results in increased abundance of Arsenic] which results in increased expression of NUP153 mRNA (PMID 39836092)
- [sodium arsenite results in increased abundance of Arsenic] which results in decreased expression of NUP155 mRNA (PMID 39836092)
- NUP160 mRNA results in increased susceptibility to Arsenic (PMID 17976673)
- [[sodium arsenite results in increased abundance of Arsenic] co-treated with [manganese chloride results in increased abundance of Manganese]] results in decreased expression of NUP188 mRNA (PMID 39836092)
- [sodium arsenite results in increased abundance of Arsenic] which results in decreased expression of NUP188 mRNA (PMID 39836092)
- [sodium arsenite results in increased abundance of Arsenic] which results in decreased expression of NUP205 mRNA (PMID 39836092)
- [[sodium arsenite results in increased abundance of Arsenic] co-treated with [manganese chloride results in increased abundance of Manganese]] results in decreased expression of NUP210 mRNA (PMID 39836092)
- [sodium arsenite results in increased abundance of Arsenic] which results in decreased expression of NUP210 mRNA (PMID 39836092)
- [[sodium arsenite results in increased abundance of Arsenic] co-treated with [manganese chloride results in increased abundance of Manganese]] results in increased expression of NUP43 mRNA (PMID 39836092)
- [sodium arsenite results in increased abundance of Arsenic] which results in increased expression of NUP50 mRNA (PMID 39836092)
- [sodium arsenite results in increased abundance of Arsenic] which results in increased expression of NUP58 mRNA (PMID 39836092)
- [sodium arsenate results in increased abundance of Arsenic] which results in decreased expression of NUP62CL mRNA (PMID 32525701)
- [sodium arsenite results in increased abundance of Arsenic] which results in increased expression of NUPR1 mRNA (PMID 39836092)
- [sodium arsenite results in increased abundance of Arsenic] which results in decreased expression of NUSAP1 mRNA (PMID 39836092)
- [[sodium arsenite results in increased abundance of Arsenic] co-treated with [manganese chloride results in increased abundance of Manganese]] results in increased expression of NXF1 mRNA (PMID 39836092)
- [sodium arsenite results in increased abundance of Arsenic] which results in increased expression of NXF1 mRNA (PMID 39836092)
- [sodium arsenite results in increased abundance of Arsenic] which results in increased expression of NXT1 mRNA (PMID 39836092)
- [[sodium arsenite results in increased abundance of Arsenic] co-treated with [manganese chloride results in increased abundance of Manganese]] results in decreased expression of NYNRIN mRNA (PMID 39836092)
- [sodium arsenite results in increased abundance of Arsenic] which results in decreased expression of NYNRIN mRNA (PMID 39836092)
- [sodium arsenite results in increased abundance of Arsenic] which results in decreased expression of OAF mRNA (PMID 39836092)
- [sodium arsenate results in increased abundance of Arsenic] which results in decreased expression of OAS1 mRNA (PMID 32525701)
- [sodium arsenate results in increased abundance of Arsenic] which results in decreased expression of OAS3 mRNA (PMID 32525701)
- [sodium arsenite results in increased abundance of Arsenic] which results in decreased expression of OAS3 mRNA (PMID 39836092)
- [sodium arsenate results in increased abundance of Arsenic] which results in decreased expression of OASL mRNA (PMID 32525701)
- [[sodium arsenite results in increased abundance of Arsenic] co-treated with [manganese chloride results in increased abundance of Manganese]] results in decreased expression of OBSL1 mRNA (PMID 39836092)
- [sodium arsenite results in increased abundance of Arsenic] which results in decreased expression of OBSL1 mRNA (PMID 39836092)
- Arsenic affects the phosphorylation of and results in increased expression of OCLN protein (PMID 24349408)
- ferulic acid inhibits the reaction [[sodium arsenite results in increased abundance of Arsenic] which results in decreased expression of OCLN protein] (PMID 38881217)
- [sodium arsenite results in increased abundance of Arsenic] which results in decreased expression of OCLN protein (PMID 38881217)
- [sodium arsenate results in increased abundance of Arsenic] which results in decreased expression of ODAD4 mRNA (PMID 32525701)
- [sodium arsenite results in increased abundance of Arsenic] which results in increased expression of OGFR mRNA (PMID 39836092)
- [[sodium arsenite results in increased abundance of Arsenic] co-treated with [manganese chloride results in increased abundance of Manganese]] results in decreased expression of OGFRL1 mRNA (PMID 39836092)
- [sodium arsenite results in increased abundance of Arsenic] which results in decreased expression of OGFRL1 mRNA (PMID 39836092)
- [2,2',4,4'-tetrabromodiphenyl ether co-treated with [sodium arsenite results in increased abundance of Arsenic]] results in decreased expression of OGG1 mRNA (PMID 39922519)
- Curcumin inhibits the reaction [Arsenic results in increased expression of OGG1 mRNA] (PMID 21332098)
- Curcumin inhibits the reaction [Arsenic results in increased expression of OGG1 protein] (PMID 21332098)
- Folic Acid inhibits the reaction [Arsenic results in decreased expression of OGG1 mRNA] (PMID 35490796)
- [Selenium co-treated with Arsenic] results in increased expression of OGG1 protein (PMID 20478284)
- [[sodium arsenite results in increased abundance of Arsenic] co-treated with [manganese chloride results in increased abundance of Manganese]] results in decreased expression of OIP5 mRNA (PMID 39836092)
- [[sodium arsenite results in increased abundance of Arsenic] co-treated with [manganese chloride results in increased abundance of Manganese]] results in decreased expression of OLR1 mRNA (PMID 39836092)
- [sodium arsenite results in increased abundance of Arsenic] which results in decreased expression of OLR1 mRNA (PMID 39836092)
- [sodium arsenite results in increased abundance of Arsenic] which results in increased expression of OPA1 mRNA (PMID 39836092)
- [Metals, Heavy results in increased abundance of Arsenic] which results in increased expression of OR4S2 mRNA (PMID 29111618)
- [[sodium arsenite results in increased abundance of Arsenic] co-treated with [manganese chloride results in increased abundance of Manganese]] results in decreased expression of ORAI2 mRNA (PMID 39836092)
- [sodium arsenite results in increased abundance of Arsenic] which results in decreased expression of ORAI2 mRNA (PMID 39836092)
- [sodium arsenite results in increased abundance of Arsenic] which results in decreased expression of ORMDL2 mRNA (PMID 39836092)
- [[sodium arsenite results in increased abundance of Arsenic] co-treated with [manganese chloride results in increased abundance of Manganese]] results in decreased expression of OSBPL10 mRNA (PMID 39836092)
- [sodium arsenite results in increased abundance of Arsenic] which results in decreased expression of OSBPL10 mRNA (PMID 39836092)
- [[sodium arsenite results in increased abundance of Arsenic] co-treated with [manganese chloride results in increased abundance of Manganese]] results in decreased expression of OSBPL3 mRNA (PMID 39836092)
- [sodium arsenite results in increased abundance of Arsenic] which results in decreased expression of OSBPL3 mRNA (PMID 39836092)
- [sodium arsenite results in increased abundance of Arsenic] which results in increased expression of OSBPL6 mRNA (PMID 39836092)
- [sodium arsenate results in increased abundance of Arsenic] which results in increased expression of OSBPL8 mRNA (PMID 32525701)
- [[sodium arsenite results in increased abundance of Arsenic] co-treated with [manganese chloride results in increased abundance of Manganese]] results in decreased expression of OSBPL9 mRNA (PMID 39836092)
- OSGIN1 protein promotes the reaction [Arsenic results in increased expression of SQSTM1 protein] (PMID 29248574)
- [sodium arsenate results in increased abundance of Arsenic] which results in increased expression of OSGIN1 mRNA (PMID 32525701)
- UCA1 mRNA promotes the reaction [Arsenic results in increased expression of OSGIN1 mRNA] (PMID 29248574)
- UCA1 mRNA promotes the reaction [Arsenic results in increased expression of OSGIN1 protein] (PMID 29248574)
- [sodium arsenite results in increased abundance of Arsenic] which results in decreased expression of OSTM1 mRNA (PMID 39836092)
- [sodium arsenate results in increased abundance of Arsenic] which results in decreased expression of OTUB2 mRNA (PMID 32525701)
- [[sodium arsenite results in increased abundance of Arsenic] co-treated with [manganese chloride results in increased abundance of Manganese]] results in increased expression of OTUD6B mRNA (PMID 39836092)
- [sodium arsenite results in increased abundance of Arsenic] which results in increased expression of OTUD6B mRNA (PMID 39836092)
- [sodium arsenite results in increased abundance of Arsenic] which results in increased expression of OTX1 mRNA (PMID 39836092)
- [sodium arsenate results in increased abundance of Arsenic] which results in decreased expression of OVOL1 mRNA (PMID 32525701)
- [Palmitic Acid co-treated with Arsenic] results in increased expression of OXR1 mRNA (PMID 33736254)
- [Palmitic Acid co-treated with Arsenic] results in increased expression of OXSR1 mRNA (PMID 33736254)
- [[sodium arsenite results in increased abundance of Arsenic] co-treated with [manganese chloride results in increased abundance of Manganese]] results in decreased expression of P2RX4 mRNA (PMID 39836092)
- [sodium arsenite results in increased abundance of Arsenic] which results in decreased expression of P2RX4 mRNA (PMID 39836092)
- [sodium arsenate results in increased abundance of Arsenic] which results in decreased expression of P2RX7 mRNA (PMID 32525701)
- [sodium arsenite results in increased abundance of Arsenic] which results in decreased expression of P3H1 mRNA (PMID 39836092)
- [sodium arsenite results in increased abundance of Arsenic] which results in decreased expression of P3H3 mRNA (PMID 39836092)
- [[sodium arsenite results in increased abundance of Arsenic] co-treated with [manganese chloride results in increased abundance of Manganese]] results in decreased expression of PABIR2 mRNA (PMID 39836092)
- [sodium arsenite results in increased abundance of Arsenic] which results in decreased expression of PABIR2 mRNA (PMID 39836092)
- [sodium arsenite results in increased abundance of Arsenic] which results in increased expression of PABPC3 mRNA (PMID 39836092)
- [[sodium arsenite results in increased abundance of Arsenic] co-treated with [manganese chloride results in increased abundance of Manganese]] results in increased expression of PACC1 mRNA (PMID 39836092)
- [sodium arsenite results in increased abundance of Arsenic] which results in increased expression of PACC1 mRNA (PMID 39836092)
- [[sodium arsenite results in increased abundance of Arsenic] co-treated with [manganese chloride results in increased abundance of Manganese]] results in decreased expression of PAFAH1B3 mRNA (PMID 39836092)
- [sodium arsenite results in increased abundance of Arsenic] which results in decreased expression of PAFAH1B3 mRNA (PMID 39836092)
- [[sodium arsenite results in increased abundance of Arsenic] co-treated with [manganese chloride results in increased abundance of Manganese]] results in increased expression of PAFAH2 mRNA (PMID 39836092)
- [[sodium arsenite results in increased abundance of Arsenic] co-treated with [manganese chloride results in increased abundance of Manganese]] results in increased expression of PAK1IP1 mRNA (PMID 39836092)
- [sodium arsenite results in increased abundance of Arsenic] which results in increased expression of PAK1IP1 mRNA (PMID 39836092)
- [sodium arsenite results in increased abundance of Arsenic] which results in decreased expression of PAK2 mRNA (PMID 39836092)
- [[sodium arsenite results in increased abundance of Arsenic] co-treated with [manganese chloride results in increased abundance of Manganese]] results in increased expression of PAK4 mRNA (PMID 39836092)
- [sodium arsenite results in increased abundance of Arsenic] which results in decreased expression of PALD1 mRNA (PMID 39836092)
- [[sodium arsenite results in increased abundance of Arsenic] co-treated with [manganese chloride results in increased abundance of Manganese]] results in decreased expression of PALM mRNA (PMID 39836092)
- [sodium arsenate results in increased abundance of Arsenic] which results in decreased expression of PALMD mRNA (PMID 32525701)
- [sodium arsenate results in increased abundance of Arsenic] which results in increased expression of PAMR1 mRNA (PMID 32525701)
- [[sodium arsenite results in increased abundance of Arsenic] co-treated with [manganese chloride results in increased abundance of Manganese]] results in decreased expression of PANK2 mRNA (PMID 39836092)
- [sodium arsenite results in increased abundance of Arsenic] which results in decreased expression of PANK2 mRNA (PMID 39836092)
- [sodium arsenite results in increased abundance of Arsenic] which results in decreased expression of PANK4 mRNA (PMID 39836092)
- [[sodium arsenite results in increased abundance of Arsenic] co-treated with [manganese chloride results in increased abundance of Manganese]] results in increased expression of PANX1 mRNA (PMID 39836092)
- [sodium arsenite results in increased abundance of Arsenic] which results in increased expression of PANX1 mRNA (PMID 39836092)
- [sodium arsenate results in increased abundance of Arsenic] which results in increased expression of PANX2 mRNA (PMID 32525701)
- [[sodium arsenite results in increased abundance of Arsenic] co-treated with [manganese chloride results in increased abundance of Manganese]] results in increased expression of PANX2 mRNA (PMID 39836092)
- [sodium arsenite results in increased abundance of Arsenic] which results in increased expression of PANX2 mRNA (PMID 39836092)
- [[sodium arsenite results in increased abundance of Arsenic] co-treated with [manganese chloride results in increased abundance of Manganese]] results in increased expression of PAPOLG mRNA (PMID 39836092)
- [sodium arsenite results in increased abundance of Arsenic] which results in increased expression of PAPOLG mRNA (PMID 39836092)
- [sodium arsenite results in increased abundance of Arsenic] which results in decreased expression of PAPSS1 mRNA (PMID 39836092)
- [sodium arsenite results in increased abundance of Arsenic] which results in decreased expression of PAQR4 mRNA (PMID 39836092)
- [sodium arsenite results in increased abundance of Arsenic] which results in increased expression of PAQR7 mRNA (PMID 39836092)
- [arsenic trichloride results in increased abundance of Arsenic] which results in decreased expression of PARK7 mRNA (PMID 35809665)
- [Copper co-treated with [arsenic trichloride results in increased abundance of Arsenic]] results in decreased expression of PARK7 mRNA (PMID 35809665)
- [sodium arsenite results in increased abundance of Arsenic] which results in decreased expression of PARN mRNA (PMID 39836092)
- [[ABT-737 co-treated with Benzo(a)pyrene] co-treated with [sodium arsenite results in increased abundance of Arsenic]] results in decreased cleavage of PARP1 protein (PMID 32802178)
- BIX 01294 inhibits the reaction [[sodium arsenite results in increased abundance of Arsenic] which results in decreased expression of PARP1 protein] (PMID 33378118)
- Curcumin inhibits the reaction [Arsenic results in decreased expression of PARP1 mRNA] (PMID 21332098)
- Curcumin inhibits the reaction [Arsenic results in decreased expression of PARP1 protein] (PMID 21332098)
- Ginkgo biloba extract inhibits the reaction [[sodium arsenite results in increased abundance of Arsenic] which results in decreased expression of PARP1 mRNA] (PMID 33378118)
- S-Adenosylmethionine inhibits the reaction [Arsenic results in decreased expression of PARP1 mRNA] (PMID 35490796)
- Sirolimus inhibits the reaction [[[ABT-737 co-treated with Benzo(a)pyrene] co-treated with [sodium arsenite results in increased abundance of Arsenic]] results in decreased cleavage of PARP1 protein] (PMID 32802178)
- [sodium arsenite results in increased abundance of Arsenic] which results in decreased expression of PARP1 mRNA (PMID 33378118)
- [sodium arsenite results in increased abundance of Arsenic] which results in decreased expression of PARP1 protein (PMID 33378118)
- [sodium arsenite results in increased abundance of Arsenic] which results in increased cleavage of PARP1 protein (PMID 32188015)
- USP7 protein affects the reaction [[[ABT-737 co-treated with Benzo(a)pyrene] co-treated with [sodium arsenite results in increased abundance of Arsenic]] results in decreased cleavage of PARP1 protein] (PMID 32802178)
- Wortmannin inhibits the reaction [[[ABT-737 co-treated with Benzo(a)pyrene] co-treated with [sodium arsenite results in increased abundance of Arsenic]] results in decreased cleavage of PARP1 protein] (PMID 32802178)
- [sodium arsenite results in increased abundance of Arsenic] which results in decreased expression of PARP12 mRNA (PMID 39836092)
- [sodium arsenite results in increased abundance of Arsenic] which results in decreased expression of PARP16 mRNA (PMID 39836092)
- [[sodium arsenite results in increased abundance of Arsenic] co-treated with [manganese chloride results in increased abundance of Manganese]] results in decreased expression of PARP2 mRNA (PMID 39836092)
- [sodium arsenite results in increased abundance of Arsenic] which results in decreased expression of PARP4 mRNA (PMID 39836092)
- [sodium arsenite results in increased abundance of Arsenic] which results in decreased expression of PARP6 mRNA (PMID 39836092)
- [[sodium arsenite results in increased abundance of Arsenic] co-treated with [manganese chloride results in increased abundance of Manganese]] results in decreased expression of PARP8 mRNA (PMID 39836092)
- [sodium arsenite results in increased abundance of Arsenic] which results in increased expression of PARS2 mRNA (PMID 39836092)
- [sodium arsenite results in increased abundance of Arsenic] which results in decreased expression of PASK mRNA (PMID 39836092)
- [[sodium arsenite results in increased abundance of Arsenic] co-treated with [manganese chloride results in increased abundance of Manganese]] results in decreased expression of PAXIP1 mRNA (PMID 39836092)
- [[sodium arsenite results in increased abundance of Arsenic] co-treated with [manganese chloride results in increased abundance of Manganese]] results in decreased expression of PAXX mRNA (PMID 39836092)
- [sodium arsenite results in increased abundance of Arsenic] which results in decreased expression of PAXX mRNA (PMID 39836092)
- [[sodium arsenite results in increased abundance of Arsenic] co-treated with [manganese chloride results in increased abundance of Manganese]] results in decreased expression of PBX1 mRNA (PMID 39836092)
- [sodium arsenite results in increased abundance of Arsenic] which results in decreased expression of PBX1 mRNA (PMID 39836092)
- [[sodium arsenite results in increased abundance of Arsenic] co-treated with [manganese chloride results in increased abundance of Manganese]] results in decreased expression of PBXIP1 mRNA (PMID 39836092)
- [[sodium arsenite results in increased abundance of Arsenic] co-treated with [manganese chloride results in increased abundance of Manganese]] results in increased expression of PCBD1 mRNA (PMID 39836092)
- [sodium arsenite results in increased abundance of Arsenic] which results in increased expression of PCBD1 mRNA (PMID 39836092)
- [[sodium arsenite results in increased abundance of Arsenic] co-treated with [manganese chloride results in increased abundance of Manganese]] results in decreased expression of PCCA mRNA (PMID 39836092)
- [[sodium arsenite results in increased abundance of Arsenic] co-treated with [manganese chloride results in increased abundance of Manganese]] results in decreased expression of PCCB mRNA (PMID 39836092)
- [sodium arsenite results in increased abundance of Arsenic] which results in decreased expression of PCCB mRNA (PMID 39836092)
- [[sodium arsenite results in increased abundance of Arsenic] co-treated with [manganese chloride results in increased abundance of Manganese]] results in decreased expression of PCDH10 mRNA (PMID 39836092)
- [sodium arsenite results in increased abundance of Arsenic] which results in decreased expression of PCDH10 mRNA (PMID 39836092)
- [sodium arsenite results in increased abundance of Arsenic] which results in decreased expression of PCDH18 mRNA (PMID 39836092)
- [sodium arsenite results in increased abundance of Arsenic] which results in decreased expression of PCED1A mRNA (PMID 39836092)
- [sodium arsenite results in increased abundance of Arsenic] which results in increased expression of PCGF5 mRNA (PMID 39836092)
- [[sodium arsenite results in increased abundance of Arsenic] co-treated with [manganese chloride results in increased abundance of Manganese]] results in decreased expression of PCID2 mRNA (PMID 39836092)
- [sodium arsenite results in increased abundance of Arsenic] which results in decreased expression of PCID2 mRNA (PMID 39836092)
- [[sodium arsenite results in increased abundance of Arsenic] co-treated with [manganese chloride results in increased abundance of Manganese]] results in decreased expression of PCIF1 mRNA (PMID 39836092)
- [sodium arsenite results in increased abundance of Arsenic] which results in decreased expression of PCIF1 mRNA (PMID 39836092)
- [[sodium arsenite results in increased abundance of Arsenic] co-treated with [manganese chloride results in increased abundance of Manganese]] results in decreased expression of PCMTD1 mRNA (PMID 39836092)
- [[sodium arsenite results in increased abundance of Arsenic] co-treated with [manganese chloride results in increased abundance of Manganese]] results in decreased expression of PCMTD2 mRNA (PMID 39836092)
- [sodium arsenite results in increased abundance of Arsenic] which results in decreased expression of PCMTD2 mRNA (PMID 39836092)
- Genistein affects the reaction [[sodium arsenite results in increased abundance of Arsenic] which affects the expression of PCNA protein] (PMID 33396024)
- [Genistein co-treated with Lapatinib] affects the reaction [[sodium arsenite results in increased abundance of Arsenic] which affects the expression of PCNA protein] (PMID 33396024)
- LY 290042 affects the reaction [[sodium arsenite results in increased abundance of Arsenic] which affects the expression of PCNA protein] (PMID 33396024)
- reparixin affects the reaction [[sodium arsenite results in increased abundance of Arsenic] which affects the expression of PCNA protein] (PMID 33396024)
- [sodium arsenite results in increased abundance of Arsenic] which affects the expression of PCNA protein (PMID 33396024)
- stattic affects the reaction [[sodium arsenite results in increased abundance of Arsenic] which affects the expression of PCNA protein] (PMID 33396024)
- U 0126 affects the reaction [[sodium arsenite results in increased abundance of Arsenic] which affects the expression of PCNA protein] (PMID 33396024)
- [sodium arsenite results in increased abundance of Arsenic] which results in decreased expression of PCNX3 mRNA (PMID 39836092)
- [sodium arsenite results in increased abundance of Arsenic] which results in decreased expression of PCOLCE mRNA (PMID 39836092)
- [[sodium arsenite results in increased abundance of Arsenic] co-treated with [manganese chloride results in increased abundance of Manganese]] results in increased expression of PCOLCE2 mRNA (PMID 39836092)
- [sodium arsenite results in increased abundance of Arsenic] which results in increased expression of PCOLCE2 mRNA (PMID 39836092)
- [sodium arsenate results in increased abundance of Arsenic] which results in decreased expression of PCSK6 mRNA (PMID 32525701)
- [sodium arsenite results in increased abundance of Arsenic] which results in decreased expression of PCYOX1L mRNA (PMID 39836092)
- [[sodium arsenite results in increased abundance of Arsenic] co-treated with [manganese chloride results in increased abundance of Manganese]] results in increased expression of PCYT1A mRNA (PMID 39836092)
- [sodium arsenite results in increased abundance of Arsenic] which results in increased expression of PCYT1A mRNA (PMID 39836092)
- PDCD10 polymorphism affects the susceptibility to Arsenic (PMID 29435151)
- [[sodium arsenite results in increased abundance of Arsenic] co-treated with [manganese chloride results in increased abundance of Manganese]] results in increased expression of PDCD1LG2 mRNA (PMID 39836092)
- [sodium arsenite results in increased abundance of Arsenic] which results in increased expression of PDCD1LG2 mRNA (PMID 39836092)
- [[sodium arsenite results in increased abundance of Arsenic] co-treated with [manganese chloride results in increased abundance of Manganese]] results in increased expression of PDCD2 mRNA (PMID 39836092)
- [sodium arsenite results in increased abundance of Arsenic] which results in increased expression of PDCD2L mRNA (PMID 39836092)
- [[sodium arsenite results in increased abundance of Arsenic] co-treated with [manganese chloride results in increased abundance of Manganese]] results in increased expression of PDCD5 mRNA (PMID 39836092)
- [sodium arsenite results in increased abundance of Arsenic] which results in increased expression of PDCD5 mRNA (PMID 39836092)
- [[sodium arsenite results in increased abundance of Arsenic] co-treated with [manganese chloride results in increased abundance of Manganese]] results in increased expression of PDCL3 mRNA (PMID 39836092)
